Colnelenic acid
KEGG compound C16320
Also called: (8E)-9-[(1E,3Z,6Z)-Nona-1,3,6-trien-1-yloxy]non-8-enoate

Properties
Formula: C18H28O3
Exact mass: 292.2038
Mol weight: 292.41

Reactions
9(S)-HPOT <=> Colnelenic acid + H2O (R07867, EC 4.2.1.121)

Pathways
alpha-Linolenic acid metabolism (map00592)
Biosynthesis of secondary metabolites (map01110)

Classification
Lipids > FA  Fatty acyls > FA10 Fatty ethers

Cross-references
CAS: 52591-16-9
PubChem: 47205628
ChEBI: 60959
LIPIDMAPS: LMFA10000002
KNApSAcK: C00000448
NIKKAJI: J825.434F
